Organism: Shigella sonnei (strain Ss046)

Member: Cytochrome c-552, gene nrfA (SSON_4251), UniProt Q3YUR5, EC 1.7.2.2
  6 Fe(III)-[cytochrome c] + NH4(+) + 2 H2O = 6 Fe(II)-[cytochrome c] + nitrite + 8 H(+) [RHEA:13089]
  Cofactors: Ca(2+), heme c
  Location: Periplasm
  Function: Catalyzes the reduction of nitrite to ammonia, consuming six electrons in the process.
  Evidence for the pathway: by sequence model

Pathway: nitrate reduction (assimilation) (nitrogen metabolism) in Shigella sonnei (strain Ss046).
